Lipid IV(A) biosynthesis in Geobacter sp. (strain M21)

Class: Glycolipid biosynthesis

Sub-pathway: lipid IV(A) from (3R)-3-hydroxytetradecanoyl-[acyl-carrier-protein] and UDP-N-acetyl-alpha-D-glucosamine
Step 2 of 6: UDP-3-O-acyl-N-acetylglucosamine deacetylase, gene lpxC (GM21_3360), UniProt C6E4T9, EC 3.5.1.108
  a UDP-3-O-[(3R)-3-hydroxyacyl]-N-acetyl-alpha-D-glucosamine + H2O = a UDP-3-O-[(3R)-3-hydroxyacyl]-alpha-D-glucosamine + acetate [RHEA:67816]
  Cofactors: Zn(2+)
  Evidence for the pathway: by sequence model
Step 6 of 6: Tetraacyldisaccharide 4'-kinase, gene lpxK (GM21_3412), UniProt C6E5B2, EC 2.7.1.130
  a lipid A disaccharide + ATP = a lipid IVA + ADP + H(+) [RHEA:67840]
  Evidence for the pathway: by sequence model
